Polypeptide chain elongation in Methylobacterium nodulans (strain LMG 21967 / CNCM I-2342 / ORS 2060)

Class: Protein biosynthesis

Member: Elongation factor P, gene efp (Mnod_1884), UniProt B8IS61
  Location: Cytoplasm
  Function: Involved in peptide bond synthesis. Stimulates efficient translation and peptide-bond synthesis on native or reconstituted 70S ribosomes in vitro. Probably functions indirectly by altering the affinity of the ribosome for aminoacyl-tRNA, thus increasing their reactivity as acceptors for peptidyl transferase.
  Evidence for the pathway: by sequence model
